SBML model, repository ianara01/signalingpathway: Cellular response to hypoxia (part 2 of 2)

Organism: Homo sapiens
Publication: PMID 18498744, PMID 20728359, PMID 20965423, PMID 16724055, PMID 17916722, PMID 19339544, PMID 19704417, PMID 15304631, PMID 21335549
Annotated as: Reactome R-HSA-1234174, GO:0071456

Oxygen plays a central role in the functioning of human cells: it is both essential for normal metabolism and toxic. Here we have annotated one aspect of cellular responses to oxygen, the role of hypoxia-inducible factor in regulating cellular transcriptional responses to changes in oxygen availability.In the presence of oxygen members of the transcription factor family HIF-alpha, comprising HIF1A, HIF2A (EPAS1), and HIF3A, are hydroxylated on proline residues by PHD1 (EGLN2), PHD2 (EGLN1), and PHD3 (EGLN3) and on asparagine residues by HIF1AN (FIH) (reviewed in Pouyssegur et al. 2006, Semenza 2007, Kaelin and Ratcliffe 2008, Nizet and Johnson 2009, Brahimi-Horn and Pouyssegur 2009, Majmundar et al. 2010, Loenarz and Schofield 2011). Both types of reaction require molecular oxygen as a substrate and it is probable that at least some HIF-alpha molecules carry both hydroxylated asparagine and hydroxylated proline (Tian et al. 2011).Hydroxylated asparagine interferes with the ability of HIF-alpha to interact with p300 and CBP while hydroxylated proline facilitates the interaction of HIF-alpha with the E3 ubiquitin ligase VHL, causing ubiquitination and proteolysis of HIF-alpha. Hypoxia inhibits both types of hydroxylation, resulting in the stabilization of HIF-alpha, which then enters the nucleus, binds HIF-beta, and recruits p300 and CBP to activate target genes such as EPO and VEGF.

- HIF-alpha [nucleoplasm]: symbol species_1234153; Reactome R-HSA-1234153; UniProt Q9Y2N7 HIF3A; UniProt Q99814 EPAS1; UniProt Q16665 HIF1A; Reactome R-MMU-1234153; Reactome R-RNO-1234153; Reactome R-CFA-1234153; Reactome R-BTA-1234153. Derived from a Reactome DefinedSet. This is a list of alternative entities, any of which can perform the given function
- 2xHP-EPAS1 [nucleoplasm]: symbol species_1234151; UniProt Q99814 EPAS1; Reactome R-HSA-1234151; Reactome R-MMU-1234151; Reactome R-RNO-1234151; Reactome R-CFA-1234151; Reactome R-BTA-1234151; Reactome R-SSC-1234151; Reactome R-DRE-1234151. Derived from a Reactome EntityWithAccessionedSequence. This is a protein
- hydroxyPro-HIF-alpha [nucleoplasm]: symbol species_1234132; Reactome R-HSA-1234132; UniProt Q99814 EPAS1; UniProt Q16665 HIF1A; UniProt Q9Y2N7 HIF3A; Reactome R-MMU-1234132; Reactome R-RNO-1234132; Reactome R-CFA-1234132; Reactome R-BTA-1234132. Derived from a Reactome DefinedSet. This is a list of alternative entities, any of which can perform the given function
- HP-HIF3A [nucleoplasm]: symbol species_1234140; UniProt Q9Y2N7 HIF3A; Reactome R-HSA-1234140; Reactome R-MMU-1234140; Reactome R-RNO-1234140; Reactome R-CFA-1234140; Reactome R-BTA-1234140; Reactome R-SSC-1234140; Reactome R-DRE-1234140. Derived from a Reactome EntityWithAccessionedSequence. This is a protein
- VEGFA [extracellular region]: symbol species_2975974; UniProt P15692 VEGFA; Reactome R-HSA-2975974; Reactome R-MMU-2975974; Reactome R-RNO-2975974; Reactome R-CFA-2975974; Reactome R-BTA-2975974; Reactome R-SSC-2975974; Reactome R-DRE-2975974. Derived from a Reactome EntityWithAccessionedSequence. This is a protein
- HIF [nucleoplasm]: symbol species_1234130; Reactome R-HSA-1234130; UniProt Q9Y2N7 HIF3A; UniProt Q99814 EPAS1; UniProt P27540 ARNT; UniProt Q16665 HIF1A; Reactome R-MMU-1234130; Reactome R-RNO-1234130; Reactome R-CFA-1234130. Derived from a Reactome Complex. Here is Reactomes nested structure for this complex: (Q9Y2N7, Q99814, P27540, Q16665). Reactome uses a nested structure for complexes, which cannot be fully represented in SBML Level 3 Version 1 core
- HIF3A [nucleoplasm]: symbol species_453015; UniProt Q9Y2N7 HIF3A; Reactome R-HSA-453015; Reactome R-MMU-9717059; Reactome R-RNO-9717059; Reactome R-CFA-9717059; Reactome R-BTA-9717059; Reactome R-SSC-9717059; Reactome R-DRE-9717059. Derived from a Reactome EntityWithAccessionedSequence. This is a protein

Reactions
1. Nuclear VBC complex ubiquitinylates HIF-alpha: UBE2D1,2,3:Ubiquitin [nucleoplasm] + hydroxyPro-HIF-alpha:VHL:EloB,C:CUL2:RBX1 [nucleoplasm] => ub-HIF-alpha:VHL:EloB,C:CUL2:RBX1 [nucleoplasm] + UBE2D1,2,3 [nucleoplasm]
   catalyst: hydroxyPro-HIF-alpha:VHL:EloB,C:CUL2:RBX1 [nucleoplasm]
   Reactome R-HSA-1234172, GO:0004842, EC 6.3.2.19, PMID 10535940, PMID 10973499, PMID 12538644, PMID 12101228, PMID 10878807, PMID 9891082
   VHL is an E3 ubiquitin ligase that conjugates ubiquitin to hydroxylated HIF-alpha (Iwai et al. 1999, Kamura et al. 2000, Ohh et al. 2000, Groulx and Lee 2002, Maynard et al. 2003). VHL is predominantly cytosolic and shuttles between the cytosol and the nucleus (Lee et al. 1999, Groulx and Lee 2002). Ubiquitination and degradation of HIF-alpha can occur in both the cytosol and the nucleus (Berra et al. 2001). Upon return to normoxia from hypoxia most ubiquitinated HIF-alpha is nuclear (Groulx and Lee 2002).
2. Proteasome proteolyzes ub-HIF-alpha: ub-hydroxyPro-HIF-alpha:VCB (with or without LIMD1) [cytosol] => Ub [cytosol] + VBC complex (with or without LIMD1) [cytosol]
   catalyst: 26S proteasome [cytosol]
   Reactome R-HSA-1234159, GO:0004175, PMID 12101228, PMID 11454738, PMID 11292861, PMID 11292862
   Destruction of ubiquitinated HIF-alpha can occur in both the cytosol and nucleus (Berra et al. 2001). Upon reoxygenation of hypoxic cells HIF-alpha is ubiquitinated in the nucleus and transported to the cytosol in a complex with VHL:ElonginB:ElonginC:CUL2:RBX1 where it is destroyed (Groulx and Lee 2002, Jaakkola et al. 2001, Ivan et al. 2001)
3. Expression of VEGFA: VEGFA gene [nucleoplasm] => VEGFA [extracellular region]
   stimulator: HIF:CBP:p300 [nucleoplasm]
   Reactome R-HSA-1235037, PMID 8756616, PMID 8917528, PMID 17804822
   The VEGFA (VEGF) gene is transcribed to yield mRNA and the mRNA is translated to yield protein. Hypoxia-inducible factor binds the VEGF promoter, recruits p300 and CBP, and enhances transcription.
4. Cytosolic VHL:EloB,C:CUL2:RBX1 binds hydroxyprolyl-HIF-alpha : hydroxyPro-HIF-alpha [cytosol] + PHD2,3:LIMD1,AJUBA,WTIP:VHL:EloB:EloC:CUL2:RBX1 [cytosol] => hydroxyPro-HIF-alpha:VHL:EloB,C:CUL2:RBX1:LIMD1,AJUBA,WTIP:PHD2,3 [cytosol]
   Reactome R-HSA-1234183, PMID 10823831, PMID 10878807, PMID 10944113, PMID 11292861, PMID 11292862, PMID 11358837
   VHL within the VHL:ElonginB:ElonginC:CUL2:RBX1 Complex binds HIF-alpha subunits that have hydroxylated proline residues (Cockman et al. 2000, Ohh et al. 2000, Tanimoto et al. 2000, Jaakkola et al. 2001, Ivan et al. 2001, Yu et al. 2001). VHL constitutively shuttles between the cytosol and nucleoplasm (Lewis and Roberts 2003) and though the VHL:HIF-alpha complex is predominantly nuclear, binding and degradation can occur in both the cytosol and the nucleus (Berra et al. 2001).
5. HIF-alpha translocates from cytosol to nucleus: HIF-alpha [cytosol] => HIF-alpha [nucleoplasm]
   Reactome R-HSA-1234161, PMID 19788888, PMID 9822602, PMID 18187047, PMID 21479871
   HIF-alpha (HIF1A, EPAS1, HIF3A isoform 1) is translocated into the nucleus (Kallio et al. 1998, Depping et al. 2008, Chachami et al. 2009, Heikkilä et al. 2011). Importin 4 and importin 7 (Chachami et al. 2009) as well as the importin alpha/beta pathway (Depping et al. 2008) appear to be capable of interacting with HIF-alpha. During hypoxia HIF-alpha accumulates in the nucleus where it associates with CBP and p300 (Kallio et al. 1998).
6. Nuclear PHD1,3 hydroxylates proline residues on HIF1A: 2 2OG [nucleoplasm] + HIF1A [nucleoplasm] + 2 O2 [nucleoplasm] => 2 SUCCA [nucleoplasm] + 2xHP-HIF1A [nucleoplasm] + 2 CO2 [nucleoplasm]
   catalyst: PHD1,3 [nucleoplasm]
   Reactome R-HSA-1234181, GO:0031545, PMID 12788921, PMID 21335549, PMID 17434750, PMID 15474027, PMID 15247232, PMID 12912907
   Proline hydroxylases PHD1 (EGLN2) and PHD3 (EGLN3) located in the nucleus (Metzen et al. 2003) hydroxylate HIF1A at proline-402 and proline-564 (Buick and McKnight 2001, Jaakkola et al. 2001, Ivan et al. 2001, Ivan et al. 2002, Berra et al. 2003, Hirsila et al. 2003, Appelhoff et al. 2004, Tuckerman et al. 2004, Fedulova et al. 2007, Tian et al. 2011). The amount of hydroxylation occurring in the nucleus is controversial. Most hydroxylation is believed to occur in the cytosol.
7. Expression of Carbonic Anhydrase IX (CA9): CA9 gene [nucleoplasm] => CA9 [plasma membrane]
   stimulator: HIF:CBP:p300 [nucleoplasm]
   Reactome R-HSA-1235035, PMID 11156414, PMID 15184875
   The gene encoding carbonic anhydrase IX (CA9) is transcribed to yield mRNA and the mRNA is translated to yield protein. Hypoxia-inducible factor binds the promoter of CA9 and enhances expression of CA9.
8. Expression of HIGD1A: HIGD1A gene [nucleoplasm] => HIGD1A [mitochondrial inner membrane]
   stimulator: HIF [nucleoplasm]
   Reactome R-HSA-8932184, PMID 25683712
   The HIGD1A (RCF1A, HIG1) gene is transcribed to yield mRNA and the mRNA is translated to yield protein (Ameri et al. 2015). Expression of HIGD1A is transactivated by HIF in response to hypoxia (Ameri et al. 2015). HIF binds the promoter of the HIGD1A gene and activates transcription (Ameri et al. 2015). In some cancer cell lines the HIGD1A promoter is methylated, preventing binding of HIF. Based on inferences from mouse homologs, HIF binds the HIGD1A promoter but its inducible expression is largely independent of the CBP/p300 CH1 domain, which interacts with HIF, (Kasper et al. 2005, Kasper and Brindle 2006) and the CBP/p300 holoproteins (Kasper et al. 2014).
9. Cytosolic PHD2,3 hydroxylates proline residues on HIF1A: 2 O2 [cytosol] + 2 2OG [cytosol] + HIF1A [cytosol] => 2 SUCCA [cytosol] + 2xHP-HIF1A [cytosol] + 2 CO2 [cytosol]
   catalyst: PHD2,3:LIMD1,AJUBA,WTIP:VHL:EloB:EloC:CUL2:RBX1 [cytosol]
   Reactome R-HSA-1234177, GO:0031545, PMID 12788921, PMID 21335549, PMID 17434750, PMID 15474027, PMID 15247232, PMID 12912907
   Proline hydroxylases PHD2 (EGLN1) and PHD3 (EGLN3) located in the cytosol (Metzen et al. 2003) hydroxylate HIF1A at proline-402 and proline-564 (Bruick and McKnight 2001, Jaakkola et al. 2001, Ivan et al. 2001, Ivan et al. 2002, Berra et al. 2003, Hirsila et al. 2003, Appelhoff et al. 2004, Tuckerman et al. 2004, Fedulova et al. 2007, Tian et al. 2011). A portion of PHD3 (EGLN3) is also located in the nucleus (Rantanen et al. 2008). PHD1, PHD2, and PHD3 are each contained in a complex with LIMD1 and VHL (Foxler et al. 2012).PHD activity is competitively inhibited by succinate (Selak et al, 2005; Pollard et al, 2005; Koivunen et al, 2007).
10. Cytosolic PHD2,3 hydroxylates proline residues on HIF3A: O2 [cytosol] + 2OG [cytosol] + HIF3A [cytosol] => SUCCA [cytosol] + HP-HIF3A [cytosol] + CO2 [cytosol]
   catalyst: PHD2,3:LIMD1,AJUBA,WTIP:VHL:EloB:EloC:CUL2:RBX1 [cytosol]
   Reactome R-HSA-1234173, GO:0031545, PMID 12788921, PMID 12538644, PMID 12615973, PMID 18337469
   Proline hydroxylases PHD2 (EGLN1) and PHD3 (EGLN3) located in the cytosol (Metzen et al. 2003) hydroxylate HIF3A at proline-492 (Hirsila et al. 2003, Maynard et al. 2003). A portion of PHD3 (EGLN3) is also located in the nucleus (Rantanen et al. 2008).
11. Cytosolic PHD2,3 hydroxylates proline residues on EPAS1 (HIF2A): 2 O2 [cytosol] + 2 2OG [cytosol] + EPAS1 [cytosol] => 2 SUCCA [cytosol] + 2xHP-EPAS1 [cytosol] + 2 CO2 [cytosol]
   catalyst: PHD2,3:LIMD1,AJUBA,WTIP:VHL:EloB:EloC:CUL2:RBX1 [cytosol]
   Reactome R-HSA-1234179, GO:0031545, PMID 12788921, PMID 18184961, PMID 19208626, PMID 12615973, PMID 18337469
   Proline hydroxylases PHD2 (EGLN1) and PHD3 (EGLN3) located in the cytosol (Metzen et al. 2003) hydroxylate EPAS1 (HIF2A) at proline-405 and proline-531 (Hirsila et al. 2003, Percy et al. 2008, Furlow et al. 2009). A portion of PHD3 (EGLN3) is also located in the nucleus (Rantanen et al. 2008).
12. Nuclear PHD1,3 hydroxylates proline residues on HIF3A: 2OG [nucleoplasm] + O2 [nucleoplasm] + HIF3A [nucleoplasm] => HP-HIF3A [nucleoplasm] + SUCCA [nucleoplasm] + CO2 [nucleoplasm]
   catalyst: PHD1,3 [nucleoplasm]
   Reactome R-HSA-1234165, GO:0031545, PMID 12788921, PMID 12538644, PMID 12615973
   Proline hydroxylases PHD1 (EGLN2) and PHD3 (EGLN3) located in the nucleus (Metzen et al. 2003) hydroxylate HIF3A at proline-492 (Hirsila et al. 2003, Maynard et al. 2003). Note that proline-492 of the reference isoform is proline-490 in isoform 2, the protein cited by Maynard et al. 2003. The amount of hydroxylation occurring in the nucleus is controversial. Most hydroxylation is believed to occur in the cytosol.
13. HIF-alpha binds ARNT (HIF1-beta) forming HIF-alpha:ARNT: HIF-alpha [nucleoplasm] + ARNT [nucleoplasm] => HIF [nucleoplasm]
   Reactome R-HSA-1234171, PMID 9000051, PMID 8663540, PMID 7539918, PMID 14668441, PMID 9840812, PMID 21479871
   HIF-alpha (HIF1A, HIF2A (EPAS1, MOP2), HIF3A isoform 1) forms a heterodimer with ARNT (HIF1-beta) (Wang et al. 1995, Jiang et al. 1996, Hogenesch et al. 1997, Tian et al. 1997, Gu et al. 1998, Erbel et al. 2003, Heikkilä et al. 2011, Zhang et al. 2014, Kim et al. 2015).
14. Nuclear PHD1,3 hydroxylates proline residues on EPAS1 (HIF2A): 2 2OG [nucleoplasm] + 2 O2 [nucleoplasm] + EPAS1 [nucleoplasm] => 2xHP-EPAS1 [nucleoplasm] + 2 SUCCA [nucleoplasm] + 2 CO2 [nucleoplasm]
   catalyst: PHD1,3 [nucleoplasm]
   Reactome R-HSA-1234166, GO:0031545, PMID 12788921, PMID 18184961, PMID 19208626, PMID 12615973
   Proline hydroxylases PHD1 (EGLN2) and PHD3 (EGLN3) located in the nucleus hydroxylate HIF2A (EPAS1) at proline-405 and proline-531 (Hirsila et al. 2003, Percy et al. 2008, Furlow et al. 2009). The amount of hydroxylation occurring in the nucleus is controversial. Most hydroxylation is believed to be cytosolic.
15. Cytosolic VBC complex ubiquitinylates hydroxyprolyl-HIF-alpha : UBE2D1,2,3:Ubiquitin [cytosol] + hydroxyPro-HIF-alpha:VHL:EloB,C:CUL2:RBX1:LIMD1,AJUBA,WTIP:PHD2,3 [cytosol] => UBE2D1,2,3 [cytosol] + ub-hydroxyPro-HIF-alpha:VHL:EloB:EloC:CUL2:RBX1:LIMD1,AJUBA,WTIF:PHD2,3 [cytosol]
   catalyst: hydroxyPro-HIF-alpha:VHL:EloB,C:CUL2:RBX1:LIMD1,AJUBA,WTIP:PHD2,3 [cytosol]
   Reactome R-HSA-1234163, GO:0004842, EC 6.3.2.19, PMID 10535940, PMID 10973499, PMID 12538644, PMID 12101228, PMID 10878807, PMID 11454738
   VHL is an E3 ubiquitin ligase that conjugates ubiquitin to hydroxylated HIF-alpha (Iwai et al. 1999, Kamura et al. 2000, Ohh et al. 2000, Groulx and Lee 2002, Maynard et al. 2003). VHL is predominantly cytosolic and shuttles between the cytosol and the nucleus (Lee et al. 1999, Groulx and Lee 2002). Ubiquitination and degradation of HIF-alpha can occur in both the cytosol and the nucleus (Berra et al. 2001).
16. ub-hydroxyPro-HIF-alpha:VHL:EloB,C:CUL2:RBX1 translocates from the nucleus to the cytosol: ub-HIF-alpha:VHL:EloB,C:CUL2:RBX1 [nucleoplasm] => ub-hydroxyPro-HIF-alpha:VHL:EloB:EloC:CUL2:RBX1 [cytosol]
   Reactome R-HSA-1234175, PMID 12101228, PMID 9891082, PMID 16738327
   When hypoxic cells return to normoxia, HIF-alpha is ubiquitinated in the nucleus and exported to the cytosol (Groulx and Lee 2002). The shuttling of VHL between the nucleus and cytosol is required (Groulx and Lee 2002, Lee et al. 1999). Different cell types have different nucleocytoplasmic compartmentalization of HIF degradation (Zheng et al. 2006).
17. Formation of HIF:CBP:p300 complex at promoters: DNA [nucleoplasm] + CREBBP [nucleoplasm] + HIF [nucleoplasm] + EP300 [nucleoplasm] => HIF:CBP:p300 [nucleoplasm]
   inhibitor: CITED2 [nucleoplasm]
   Reactome R-HSA-1234167, PMID 10202154, PMID 9822602, PMID 11959977, PMID 11959990, PMID 11063749, PMID 9632793
   HIF (heterodimer of HIF-alpha and HIF-beta) recruits p300 and CBP to the promoters of target genes (Kallio et al. 1998, Ebert and Bunn 1998, Ema et al. 1999, Gu et al. 2001, Dames et al. 2002, Freedman et al. 2002).
18. Cytosolic HIF1AN (FIH1) hydroxylates asparagine residues of Hypoxia-inducible Factor Alpha (HIF1A,HIF2A): HIF1A,HIF2A [cytosol] + O2 [cytosol] + 2OG [cytosol] => hydroxyAsn-HIF1A,HIF2A [cytosol] + SUCCA [cytosol] + CO2 [cytosol]
   catalyst: FIH1:AscH-:Fe2+ dimer [cytosol]
   Reactome R-HSA-1234164, GO:0016706, EC 1.14.11, PMID 12615973, PMID 15239670, PMID 12042299, PMID 12080085, PMID 14701857, PMID 11823643
   HIF1AN (FIH, FIH-1) forms a homodimer that hydroxylates an asparagine residue on HIF1A and HIF2A (Hewitson et al. 2002, Lando et al. 2002, Metzen et al. 2003, Koivunen et al. 2004, Lancaster et al. 2004). The hydroxylation of the asparagine interferes with the interaction between HIF1A/HIF2A and p300, a histone acetylase, and therefore inhibits the ability of HIF1A/2A to activate transcription of target genes (Lando et al. 2002). Because molecular oxygen is a substrate of the reaction, hypoxia is a negative regulator of this reaction and thereby increases transcriptional activation of target genes by HIF1A/2A.
19. Nuclear VHL:EloB,C:CUL2:RBX1 binds hydroxyprolyl-HIF-alpha: hydroxyPro-HIF-alpha [nucleoplasm] + VHL:EloB,C:CUL2:RBX1 [nucleoplasm] => hydroxyPro-HIF-alpha:VHL:EloB,C:CUL2:RBX1 [nucleoplasm]
   Reactome R-HSA-1234169, PMID 12101228, PMID 11454738, PMID 12821933, PMID 9122164, PMID 11024059, PMID 10823831
   The VHL component of the VHL:ElonginB:ElonginC:CUL2:RBX1 binds HIF-alpha that have hydroxylated proline residues (Cockman et al. 2000, Ohh et al. 2000, Tanimoto et al. 2000, Jaakkola et al. 2001, Ivan et al. 2001, Yu et al. 2001, Bonicalzi et al. 2001). The VHL:HIF-alpha complex is predominantly nuclear (Lewis and Roberts 2003) however binding and degradation of HIF-alpha can also occur in the cytosol (Berra et al. 2001).
20. Expression of Erythropoietin (EPO): EPO gene [nucleoplasm] => EPO [extracellular region]
   stimulator: HIF:CBP:p300 [nucleoplasm]
   Reactome R-HSA-1235070, PMID 8387214, PMID 7836384, PMID 8663540, PMID 8917528, PMID 9027736
   The EPO gene is transcribed to yield mRNA and the mRNA is translated to yield protein. Transcription of EPO is enhanced by Hypoxia-inducible factor, which binds to the EPO promoter. The HIF heterodimer binds the promoter of the EPO gene and recruits p300 and CBP to enhance transcription of EPO.